Type: chemical
Organism: Homo sapiens

Targets:
[this chemical] down-regulates the activity of DRD2 by chemical inhibition. PMID 1975644, PMID 8301582
[this chemical] down-regulates the activity of DRD3 by chemical inhibition. PMID 8301582, PMID 1975644
[this chemical] down-regulates the activity of HTR1A by chemical inhibition. PMID 9760039
[this chemical] down-regulates the activity of STAT5A by chemical inhibition. PMID 23264850

Regulator: pimozide
Identifier: CHEBI:8212